Organism: Acinetobacter baumannii (strain AYE)

Member: Fructose-1,6-bisphosphatase class 1, gene fbp (ABAYE0899), UniProt B0VDK0, EC 3.1.3.11
  beta-D-fructose 1,6-bisphosphate + H2O = beta-D-fructose 6-phosphate + phosphate [RHEA:11064]
  Cofactors: Mg(2+)
  Location: Cytoplasm
  Evidence for the pathway: by sequence model
Member: Phosphoenolpyruvate carboxykinase [GTP], gene pckG (ABAYE0818), UniProt B0VDR1, EC 4.1.1.32
  oxaloacetate + GTP = phosphoenolpyruvate + GDP + CO2 [RHEA:10388]
  Cofactors: Mn(2+)
  Location: Cytoplasm
  Evidence for the pathway: by sequence model
Member: Glucose-6-phosphate isomerase, gene pgi (ABAYE3801), UniProt B0V6J2, EC 5.3.1.9
  alpha-D-glucose 6-phosphate = beta-D-fructose 6-phosphate [RHEA:11816]
  Location: Cytoplasm
  Function: Catalyzes the reversible isomerization of glucose-6-phosphate to fructose-6-phosphate.
  Evidence for the pathway: by sequence model
Member: Triosephosphate isomerase, gene tpiA (ABAYE3443), UniProt B0VE65, EC 5.3.1.1
  D-glyceraldehyde 3-phosphate = dihydroxyacetone phosphate [RHEA:18585]
  Location: Cytoplasm
  Function: Involved in the gluconeogenesis. Catalyzes stereospecifically the conversion of dihydroxyacetone phosphate (DHAP) to D-glyceraldehyde-3-phosphate (G3P).
  Evidence for the pathway: by sequence model

Pathway: gluconeogenesis (carbohydrate biosynthesis) in Acinetobacter baumannii (strain AYE).
